Complex: Intraflagellar transport complex B
Organism: Drosophila melanogaster
Complex Portal accession: CPX-2704

IFT particles, composed of the IFT-A (CPX-2702) and IFT-B complexes, enable bidirectional motility along axoneme microtubules essential for the formation (ciliogenesis) and maintenance of cilia that assemble within a membrane projection from the cell surface. Outward or anterograde movement from the cell body to the ciliary tip is powered by kinesin-2 while the inward or retrograde movement back to the cell body is powered by cytoplasmic Dynein-2 motor.

Gene Ontology: cilium (GO:0005929); intraciliary transport particle A (GO:0030991); intraciliary retrograde transport (GO:0035721); cilium assembly (GO:0060271)

Components:
1. IFT20 (UniProt A1Z6F0)
2. nompB (UniProt Q7KRS6)
3. Ttc26 (UniProt Q9VF41)
4. IFT54 (UniProt Q9VFL0)
5. Oseg5 (UniProt Q9VII8)
6. IFT46 (UniProt Q9VJ72)
7. Ttc30 (Tetratricopeptide repeat protein 30 homolog, UniProt Q9VK41)
8. IFT52 (UniProt Q9VMC0)
9. IFT57 (Intraflagellar transport protein 57 homolog, UniProt Q9VQS5)
10. Cluap1 (UniProt Q9VR64)
11. Oseg2 (Intraflagellar transport protein 172 homolog, UniProt Q9W040)

Evidence: biological system reconstruction evidence based on inference from background scientific knowledge used in manual assertion (ECO:0005547)
References: PMID 23569277, PMID 16435301, PMID 15137945